Olfr360 (MGI:MGI:3030194)
GO-CAM causal activity model. Organism: Mus musculus.

Annotated activities:
- Or12k7 acts causally upstream of or within sensory perception of smell [PMID 14611657]
- Or12k7 acts causally upstream of or within G protein-coupled receptor signaling pathway [PMID 14611657]
- Or12k7 has olfactory receptor activity [PMID 14611657]
Other statements:
- Or12k7 (located in membrane) [PMID 14611657]